VCP-NPL4-UFD1-UBXN1 AAA ATPase complex
Organism: Homo sapiens
Complex Portal accession: CPX-8105
Also called: VCP-NPL4-UFD1-SAKS1 AAA ATPase complex

A type II AAA ATPase that is involved in the dislocation/extraction step of its substrate proteins from cellular structures or multiprotein complexes into the cytosol where they are largely degraded by the proteasome. The complex targets proteins ubiquitylated on Lys-6 and Lys-48 for degradation, and plays a role in the formation of aggresomes, membrane-less, juxta-nuclear structures encased in intermediate filament vimentin cages which sequester misfolded, aggregation-prone proteins, thus alleviating proteotoxic cellular stress.

Properties: VCP has two AAA domains, D1 and D2 that form two stacked hexameric rings with a central channel. Substrate proteins are unfolded, or stripped from partners or membranes, by inserting them into the D1 pore and threading them through the central channel followed by ejection from the D2 pore. The active hexamer is in a stair-case configuration that enables threading to be driven by a hand-over-hand mechanism in which ATP hydrolysis in the subunit at the bottom of the VCP spiral triggers the detachment of this subunit from the spiral and induces its reattachment to the substrate peptide at the top. The UFD1-NPL4 adapter recruits substrate proteins and initiates their threading through the VCP channel with additional accessory adapters enabling binding to specific substrates.

Gene Ontology: ubiquitin-dependent protein catabolic process (GO:0006511); polyubiquitin modification-dependent protein binding (GO:0031593); ATPase complex (GO:1904949); ATP hydrolysis activity (GO:0016887); ATP binding (GO:0005524); VCP-NPL4-UFD1 AAA ATPase complex (GO:0034098)

Components:
1. VCP (Transitional endoplasmic reticulum ATPase, UniProt P55072), 6 copies
2. UBXN1 (UBX domain-containing protein 1, UniProt Q04323)
3. NPLOC4 (Nuclear protein localization protein 4 homolog, UniProt Q8TAT6), 1 copy
4. UFD1 (Ubiquitin recognition factor in ER-associated degradation protein 1, UniProt Q92890), 1 copy

EC: 3.6.4.6
Rhea reactions: RHEA:13065
PDB structures: 5b6c
Evidence: physical interaction evidence used in manual assertion (ECO:0000353); intact:EBI-2011323
References: PMID 36825201, PMID 33712450, PMID 18775313